Ortholog: pyridoxamine 5'-phosphate oxidase family protein
KEGG ortholog K05558
